EFS (embryonal Fyn-associated substrate)
Signalling relations curated in SPIKE. Organism: Homo sapiens.

- Interacts with: BCAR1 (IP) [PMID 16169070]; MTTP [PMID 17474147]; NCK1 [PMID 17474147]; AHSA1 [PMID 17474147]; GRB2 [PMID 17474147]; TRAPPC6A (Y2H) [PMID 16189514]; PIK3R1 [PMID 17474147]; PLCG1 [PMID 17474147]; SRC [PMID 17474147]; SH2D3C (IP) [PMID 16189514]; SORBS3 (Y2H) [PMID 16189514, 17145710]; CRK [PMID 17474147]; ABL1 [PMID 17474147]; NCOA1 [PMID 17474147]; PTK2 (IP) [PMID 16189514]